A compound

Properties:
* Formula: C6H9O4SR

Reactions:
* 3-Ketoglutaryl-[acp] methyl ester + NADPH + H+ <=> this compound + NADP+ (R10116, EC 1.1.1.100)
* this compound <=> Enoylglutaryl-[acp] methyl ester + H2O (R10117, EC 4.2.1.59)

Pathways:
* Biotin metabolism (map00780)
* Metabolic pathways (map01100)
* Biosynthesis of cofactors (map01240)

Modules:
* Pimeloyl-ACP biosynthesis, BioC-BioH pathway, malonyl-ACP => pimeloyl-ACP (M00572)

The compound described above: 3-Hydroxyglutaryl-[acp] methyl ester
KEGG compound C20373
Also called: 3-Hydroxyglutaryl-[acyl-carrier protein] methyl ester

Cross-references:
* PubChem: 163312111
